A lipid-related gene of Rattus norvegicus (LIPID MAPS Proteome Database).

Summary: kinase of the CDP-choline pathway [RGD, Feb 2006]
KEGG pathways: Glycerophospholipid metabolism; Metabolic pathways; Phosphatidylcholine (PC) biosynthesis, choline => PC; Phosphatidylethanolamine (PE) biosynthesis, ethanolamine => PE
Reactome pathways: Glycerophospholipid biosynthesis; Metabolism; Metabolism of lipids and lipoproteins; Phospholipid metabolism; Synthesis of PC; Synthesis of PE
GO function: kinase activity (IEA)
Domains: Protein kinase-like domain

Together, these records describe Chka, choline kinase alpha (Rattus norvegicus).